A glycan

[Properties]
* Mass: 2190 (PP-Dol)
* Composition: (Glc)2 (GlcNAc)2 (Man)9 (PP-Dol)1

[Pathways]
* N-Glycan biosynthesis (map00510)
* Metabolic pathways (map01100)

[Modules]
* N-glycan precursor biosynthesis (M00055)

The glycan described above: (Glc)2 (GlcNAc)2 (Man)9 (PP-Dol)1
KEGG glycan G10599
